Cocaine (part 1 of 3)
Mus musculus, Comparative Toxicogenomics Database, MeSH D003042

Cocaine results in increased expression of mRNA:
- Acaa1a, Atp1b3, Atp8b2, Clk1, Ctsb, Eif4b, Gpc5, Homer1, Kcnt1, Kdm3a, Kirrel3, Lin7b, Lzts3, Map2k4, Mepce, Nit2, Nos3, Pbx3, Plcb1, Ppp1r7, Prpf18, Ptprv, Sbsn, Syne1, Syt2, Tspoap1, Zfpm1 (PMID 18355967)
- Mir130a, Mir136, Mir137, Mir138-1, Mir148b, Mir154, MIR181A1, Mir186, Mir301b, Mir324, Mir337, Mir369, Mir376a, Mir376c, Mir380, Mir384, Mir467b, Mir488, Mir500, Mir544, Mir665 (PMID 20643829)
- Atm, Clk4, Egr2, Elmo1, Fosb, Hspa1a, Mrm2, Per2, Rorb, Tgfbr1, Tnfrsf25, Usp9x, Wnk3 (PMID 20056891)
- Cobll1, Mxd1, Srcin1, Usp46 (PMID 27506785)
- Adcyap1, Adcyap1r1, Il6 (PMID 29673861)
- Clock, Per1, Per3 (PMID 15994025)
- Baz1b, Smarca5 (PMID 27053203)
- Bdnf, Drd3 (PMID 12099907)
- Gclc, Gclm (PMID 30393195)
- Ccl2 (PMID 20354174)
- Cd81 (PMID 12113778)
- Cnr2 (PMID 18286196)
- Fis1 (PMID 31494168)
- Fos (PMID 18479823)
- Gria2 (PMID 9886066)
- Il1b (PMID 26558777)
- Ncs1 (PMID 24934288)
- Npas2 (PMID 23776671)
- NRXN3B (PMID 18418251)
- Nts (PMID 11120399)
- Pdyn (PMID 12742644)
- Penk (PMID 8028798)
- Rnd3 (PMID 17196187)
- Ryr2 (PMID 21113126)
- Slc6a3 (PMID 33427014)
- Tnf (PMID 22008538)

Cocaine affects the expression of mRNA:
- Abl1, Acin1, Aifm1, Aifm2, Atf7, Bach2, Bad, Bag1, Bag3, Bax, Bcl2, Bid, Bik, Bnip2, Bnip3, Bnip3l, Casp3, Casp4, Casp8, Casp9, Cflar, Cidea, Cideb, Ctsb, Ctsd, Cycs, Ddit3, Faim, Gas2, Hspa1b, Ltbr, Maged1, Met, Naip1, Nfkb1, Nfkbia, Parp1, Pdcd5, Pdcd6, Pten, Siva1, Tnfrsf10b, Tnfrsf11b, Tnfrsf18, Tnfrsf1a, Tnfrsf1b, Tnfrsf25, Traf2, Trp53 (PMID 15681117)
- Atp1a1, Cdk4, Crem, Egr1, Fosb, Mrpl17 (PMID 18355967)
- Gria1, Gria4, Grm5 (PMID 9886066)
- Fos (PMID 15665076)
- Per2 (PMID 15994025)
- Rnd2 (PMID 17196187)

Cocaine results in increased expression of protein:
- Chat, Chrm1, Chrm3, Chrm5, Drd2 (PMID 35597300)
- Cyba, Cybb, Ncf2, Ncf4, Rac1 (PMID 18952886)
- Per1, Per2, Per3 (PMID 23776671)
- Bax, Il6 (PMID 29673861)
- Cox4i1, Tomm20 (PMID 31494168)
- Creb1, Ppp1r1b (PMID 16710312)
- Cyp1a1, CYP2J2 (PMID 11856816)
- Fos, Pdyn (PMID 10943692)
- Brd4 (PMID 26558777)
- Ccl2 (PMID 20354174)
- Egr1 (PMID 16339038)
- Ephb1 (PMID 11146119)
- Fosb (PMID 10103106)
- Gpx1 (PMID 31059705)
- Gria1 (PMID 19070590)
- Jun (PMID 18355967)
- Junb (PMID 16263220)
- Slc6a2 (PMID 25724654)
- Srcin1 (PMID 27506785)
- Tnf (PMID 11368239)

Cocaine results in decreased expression of mRNA:
- Abhd1, Baalc, Bdnf, Calr, Dlk2, Homer2, Hs3st2, Ina, Mapk11, Ncald, Nptxr, Nrn1, Prkca, Satb1, Satb2, Sez6l (PMID 18355967)
- Prmt1, Prmt2, Prmt5, Prmt6, Prmt8, Prmt9 (PMID 27506785)
- Bmal1, Cry1, Cry2, Npas2 (PMID 15994025)
- Ehmt1, Ehmt2 (PMID 20056891)
- Gria3, Grin1 (PMID 9886066)
- Dlg4 (PMID 14980210)
- Dnmt3b (PMID 22438930)
- Ifng (PMID 29673861)
- Kcnab1 (PMID 18000554)

Cocaine deficiency results in increased expression of mRNA:
- Adora2a, Arpp21, Bcl11b, Drd1, Drd2, Foxp1, Gabrg2, Gcnt2, Gpr88, Grm5, Hpca, Oprk1, Oprm1, Pde10a, Pdyn, Penk, St8sia3, Strip2, Tac1 (PMID 27126842)

Cocaine results in increased phosphorylation of protein:
- Creb1, Map2k1, Map2k2, Mapk1, Mapk3, Ppp1r1b (PMID 15665076)
- Jak2, Stat3 (PMID 29673861)
- Nfkbia, Src (PMID 20354174)
- Akt1 (PMID 25933444)
- Dnm1l (PMID 31494168)
- Fos (PMID 16339038)
- Gria1 (PMID 16473939)
- Slc6a2 (PMID 25724654)

Cocaine results in increased activity of protein:
- Mapk1, Mapk14, Mapk3 (PMID 18952886)
- Sod1, Sod2 (PMID 30027653)
- Cnr1 (PMID 20554863)
- Fos (PMID 16263220)
- Gpt (PMID 30393195)
- Gsk3b (PMID 19328817)
- Oprm1 (PMID 17532787)
- Rps6ka5 (PMID 16339038)
- Slc6a3 (PMID 11165777)

Cocaine results in decreased expression of protein:
- Bcl2, Bcl2l1, Ifng (PMID 29673861)
- Bdnf (PMID 20554863)
- Dnmt3b (PMID 22438930)
- Ehmt2 (PMID 20056891)
- Fos (PMID 16263220)
- Gnrh1 (PMID 31059705)
- Prmt6 (PMID 27506785)
- Sqstm1 (PMID 31494168)

Cocaine affects the expression of protein:
- Itgb1, Itgb3 (PMID 19073234)
- Drd1 (PMID 35597300)
- Fos (PMID 20947769)
- Gfap (PMID 11882367)

Cocaine results in decreased activity of protein:
- Bdnf (PMID 24358339)
- Cat (PMID 16085363)
- Hdac5 (PMID 17988634)
- Src (PMID 27506785)

Cocaine results in decreased phosphorylation of protein:
- Ntrk2 (PMID 24358339)
- Ptk2 (PMID 27506785)
- Th (PMID 23499958)

Cocaine results in increased expression of protein modified form:
- Aco2, Hbb-b2 (PMID 24096156)

Cocaine results in increased cleavage of protein:
- Casp3 (PMID 29673861)
- Prkcd (PMID 30027653)

Cocaine deficiency results in decreased expression of mRNA:
- Egr1, Egr3 (PMID 27126842)

Cocaine deficiency results in decreased expression of protein:
- Fos (PMID 27126842)

Cocaine results in increased expression of protein alternative form:
- Fosb (PMID 12417638)

Cocaine affects the localization of protein:
- Grm5 (PMID 15295029)

Cocaine results in decreased secretion of protein:
- Il2ra (PMID 1452400)

Cocaine results in increased localization of protein:
- Rela (PMID 20354174)

Cocaine binds to protein:
- Sigmar1 (PMID 12128006)

Interactions in context:
- AANAT protein affects the susceptibility to Cocaine (PMID 12138020)
- ABAT mRNA results in increased susceptibility to Cocaine (PMID 10850552)
- HDAC5 affects the reaction [Cocaine affects the expression of ABCA5 mRNA] (PMID 17988634)
- HDAC5 affects the reaction [Cocaine affects the expression of ADAM1A mRNA] (PMID 17988634)
- ADCYAP1 protein modified form affects the reaction [Cocaine results in increased cleavage of CASP3 protein] (PMID 29673861)
- ADCYAP1 protein modified form affects the reaction [Cocaine results in increased expression of BAX protein] (PMID 29673861)
- alpha-cyano-(3,4-dihydroxy)-N-benzylcinnamide affects the reaction [IL6 protein affects the reaction [Cocaine results in increased expression of ADCYAP1 mRNA]] (PMID 29673861)
- alpha-cyano-(3,4-dihydroxy)-N-benzylcinnamide inhibits the reaction [Cocaine results in increased expression of ADCYAP1 mRNA] (PMID 29673861)
- IL6 protein affects the reaction [Cocaine results in increased expression of ADCYAP1 mRNA] (PMID 29673861)
- TNF protein affects the reaction [Cocaine results in increased expression of ADCYAP1 mRNA] (PMID 29673861)
- alpha-cyano-(3,4-dihydroxy)-N-benzylcinnamide affects the reaction [IL6 protein affects the reaction [Cocaine results in increased expression of ADCYAP1R1 mRNA]] (PMID 29673861)
- alpha-cyano-(3,4-dihydroxy)-N-benzylcinnamide inhibits the reaction [Cocaine results in increased expression of ADCYAP1R1 mRNA] (PMID 29673861)
- IL6 protein affects the reaction [Cocaine results in increased expression of ADCYAP1R1 mRNA] (PMID 29673861)
- TNF protein affects the reaction [Cocaine results in increased expression of ADCYAP1R1 mRNA] (PMID 29673861)
- [Cocaine co-treated with FOS protein mutant form] results in increased expression of ADGRA1 mRNA (PMID 18355967)
- ADORA1 affects the susceptibility to Cocaine (PMID 19092996)
- ADORA2A results in increased susceptibility to Cocaine (PMID 16123743)
- ADRA1B gene results in increased susceptibility to Cocaine (PMID 14556232)
- AGO2 protein affects the reaction [Cocaine results in increased expression of MIR130A mRNA] (PMID 20643829)
- AGO2 protein affects the reaction [Cocaine results in increased expression of MIR136 mRNA] (PMID 20643829)
- AGO2 protein affects the reaction [Cocaine results in increased expression of MIR137 mRNA] (PMID 20643829)
- AGO2 protein affects the reaction [Cocaine results in increased expression of MIR138-1 mRNA] (PMID 20643829)
- AGO2 protein affects the reaction [Cocaine results in increased expression of MIR148B mRNA] (PMID 20643829)
- AGO2 protein affects the reaction [Cocaine results in increased expression of MIR154 mRNA] (PMID 20643829)
- AGO2 protein affects the reaction [Cocaine results in increased expression of MIR181A1 mRNA] (PMID 20643829)
- AGO2 protein affects the reaction [Cocaine results in increased expression of MIR186 mRNA] (PMID 20643829)
- AGO2 protein affects the reaction [Cocaine results in increased expression of MIR301B mRNA] (PMID 20643829)
- AGO2 protein affects the reaction [Cocaine results in increased expression of MIR324 mRNA] (PMID 20643829)
- AGO2 protein affects the reaction [Cocaine results in increased expression of MIR337 mRNA] (PMID 20643829)
- AGO2 protein affects the reaction [Cocaine results in increased expression of MIR369 mRNA] (PMID 20643829)
- AGO2 protein affects the reaction [Cocaine results in increased expression of MIR376A mRNA] (PMID 20643829)
- AGO2 protein affects the reaction [Cocaine results in increased expression of MIR376C mRNA] (PMID 20643829)
- AGO2 protein affects the reaction [Cocaine results in increased expression of MIR380 mRNA] (PMID 20643829)
- AGO2 protein affects the reaction [Cocaine results in increased expression of MIR384 mRNA] (PMID 20643829)
- AGO2 protein affects the reaction [Cocaine results in increased expression of MIR467B mRNA] (PMID 20643829)
- AGO2 protein affects the reaction [Cocaine results in increased expression of MIR488 mRNA] (PMID 20643829)
- AGO2 protein affects the reaction [Cocaine results in increased expression of MIR500 mRNA] (PMID 20643829)
- AGO2 protein affects the reaction [Cocaine results in increased expression of MIR544 mRNA] (PMID 20643829)
- AGO2 protein affects the reaction [Cocaine results in increased expression of MIR665 mRNA] (PMID 20643829)
- AGO2 protein affects the susceptibility to Cocaine (PMID 20643829)
- [Cocaine co-treated with cyclohexyl carbamic acid 3'-carbamoylbiphenyl-3-yl ester] results in increased phosphorylation of AKT1 protein (PMID 25933444)
- EHMT2 inhibits the reaction [Cocaine results in increased expression of ATM mRNA] (PMID 20056891)
- FOS protein mutant form inhibits the reaction [Cocaine results in increased expression of ATP1B3 mRNA] (PMID 18355967)
- FOS protein mutant form inhibits the reaction [Cocaine results in increased expression of ATP8B2 mRNA] (PMID 18355967)
- [Cocaine co-treated with FOS protein mutant form] results in decreased expression of ATPAF1 mRNA (PMID 18355967)
- alpha-cyano-(3,4-dihydroxy)-N-benzylcinnamide affects the reaction [Cocaine results in increased expression of BAX protein] (PMID 29673861)
- IL6 protein affects the reaction [Cocaine results in increased expression of BAX protein] (PMID 29673861)
- TNF protein affects the reaction [Cocaine results in increased expression of BAX protein] (PMID 29673861)
- TNF protein affects the reaction [IL6 protein affects the reaction [Cocaine results in increased expression of BAX protein]] (PMID 29673861)
- Cocaine promotes the reaction [BAZ1B protein binds to SPHKAP gene] (PMID 27053203)
- Cocaine results in increased expression of and affects the activity of BAZ1B protein (PMID 27053203)
- [SMARCA5 protein co-treated with BAZ1B protein] results in increased susceptibility to Cocaine (PMID 27053203)
- BCHE protein mutant form results in increased hydrolysis of Cocaine (PMID 25814464)
- [BCHE protein mutant form results in increased hydrolysis of Cocaine] which results in increased abundance of Benzoic Acid (PMID 25814464)
- [BCHE protein mutant form results in increased hydrolysis of Cocaine] which results in increased abundance of ecgonine methyl ester (PMID 25814464)
- BCHE protein results in increased metabolism of Cocaine (PMID 19067679)
- IL6 protein affects the reaction [Cocaine results in decreased expression of BCL2 protein] (PMID 29673861)
- PRKCD protein affects the reaction [Cocaine results in decreased expression of BCL2 protein] (PMID 30393195)
- rottlerin inhibits the reaction [Cocaine results in decreased expression of BCL2 protein] (PMID 30393195)
- TNF protein affects the reaction [Cocaine results in decreased expression of BCL2 protein] (PMID 29673861)
- TNF protein affects the reaction [IL6 protein affects the reaction [Cocaine results in decreased expression of BCL2 protein]] (PMID 29673861)
- IL6 protein affects the reaction [Cocaine results in decreased expression of BCL2L1 protein] (PMID 29673861)
- PRKCD protein affects the reaction [Cocaine results in decreased expression of BCL2L1 protein] (PMID 30393195)
- rottlerin inhibits the reaction [Cocaine results in decreased expression of BCL2L1 protein] (PMID 30393195)
- TNF protein affects the reaction [Cocaine results in decreased expression of BCL2L1 protein] (PMID 29673861)
- TNF protein affects the reaction [IL6 protein affects the reaction [Cocaine results in decreased expression of BCL2L1 protein]] (PMID 29673861)
- BDNF results in increased susceptibility to Cocaine (PMID 17618281)
- Cocaine inhibits the reaction [CREB1 protein binds to BDNF promoter] (PMID 24358339)
- Cocaine inhibits the reaction [MECP2 protein binds to BDNF promoter] (PMID 24358339)
- Cocaine promotes the reaction [BRD4 protein binds to BDNF promoter] (PMID 26558777)
- FOS protein mutant form inhibits the reaction [Cocaine results in decreased expression of BDNF mRNA] (PMID 18355967)
- Haloperidol inhibits the reaction [Cocaine results in decreased expression of BDNF protein] (PMID 20554863)
- (+)-JQ1 compound inhibits the reaction [Cocaine promotes the reaction [BRD4 protein binds to BDNF promoter]] (PMID 26558777)
- (+)-JQ1 compound inhibits the reaction [Cocaine results in increased expression of BDNF mRNA] (PMID 26558777)
- [Cocaine co-treated with FOS protein mutant form] results in increased expression of CAB39L mRNA (PMID 18355967)
- FOS protein mutant form inhibits the reaction [Cocaine results in decreased expression of CALR mRNA] (PMID 18355967)
- [Cocaine co-treated with FOS protein mutant form] results in increased expression of CAMK1G mRNA (PMID 18355967)
- CAMK2A affects the susceptibility to Cocaine (PMID 14725635)
- Cocaine results in increased expression of and results in increased phosphorylation of CAMK2A protein (PMID 28194001)
- Nifedipine inhibits the reaction [Cocaine results in increased expression of and results in increased phosphorylation of CAMK2A protein] (PMID 28194001)
- CAMK4 protein results in decreased susceptibility to Cocaine (PMID 19001277)
- alpha-cyano-(3,4-dihydroxy)-N-benzylcinnamide affects the reaction [Cocaine results in increased cleavage of CASP3 protein] (PMID 29673861)
- GPX1 affects the reaction [Cocaine results in increased cleavage of CASP3 protein] (PMID 30027653)
- IL6 protein affects the reaction [Cocaine results in increased cleavage of CASP3 protein] (PMID 29673861)
- PRKCD protein affects the reaction [Cocaine results in increased cleavage of CASP3 protein] (PMID 30393195)
- rottlerin inhibits the reaction [Cocaine results in increased cleavage of CASP3 protein] (PMID 30393195)
- TNF protein affects the reaction [Cocaine results in increased cleavage of CASP3 protein] (PMID 29673861)
- TNF protein affects the reaction [IL6 protein affects the reaction [Cocaine results in increased cleavage of CASP3 protein]] (PMID 29673861)
- [Cocaine co-treated with FOS protein mutant form] results in increased expression of CBLN1 mRNA (PMID 18355967)
- CCKBR protein results in increased susceptibility to Cocaine (PMID 11403953)
- 2-(4-morpholinyl)-8-phenyl-4H-1-benzopyran-4-one inhibits the reaction [Cocaine results in increased expression of CCL2 protein] (PMID 20354174)
- AG 1879 inhibits the reaction [Cocaine results in increased expression of CCL2 protein] (PMID 20354174)
- Cocaine promotes the reaction [RELA protein binds to CCL2 promoter] (PMID 20354174)
- methyl-beta-cyclodextrin inhibits the reaction [Cocaine results in increased expression of CCL2 protein] (PMID 20354174)
- N-(2-(3,4-Dichlorphenyl)ethyl)-N,N',N'-trimethyl-1,2-ethandiamin inhibits the reaction [Cocaine results in increased expression of CCL2 protein] (PMID 20354174)
- pyrazolanthrone inhibits the reaction [Cocaine results in increased expression of CCL2 protein] (PMID 20354174)
- RELA mutant form inhibits the reaction [Cocaine results in increased expression of CCL2 protein] (PMID 20354174)
- SC 514 inhibits the reaction [Cocaine results in increased expression of CCL2 protein] (PMID 20354174)
- SIGMAR1 mutant form inhibits the reaction [Cocaine results in increased expression of CCL2 protein] (PMID 20354174)
- U 0126 inhibits the reaction [Cocaine results in increased expression of CCL2 protein] (PMID 20354174)
- CCR2 results in increased susceptibility to Cocaine (PMID 20354174)
- [Cocaine co-treated with FOS protein mutant form] results in decreased expression of CD4 mRNA (PMID 18355967)
- CD81 protein affects the susceptibility to Cocaine (PMID 12113778)
- CDK5R1 protein inhibits the reaction [Cocaine affects the expression of FOS mRNA] (PMID 15665076)
- CDK5R1 protein inhibits the reaction [Cocaine results in increased expression of FOS protein] (PMID 15665076)
- CDK5R1 protein inhibits the reaction [Cocaine results in increased phosphorylation of CREB1 protein] (PMID 15665076)
- CDK5R1 protein inhibits the reaction [Cocaine results in increased phosphorylation of MAP2K1 protein] (PMID 15665076)
- CDK5R1 protein inhibits the reaction [Cocaine results in increased phosphorylation of MAP2K2 protein] (PMID 15665076)
- CDK5R1 protein inhibits the reaction [Cocaine results in increased phosphorylation of MAPK1 protein] (PMID 15665076)
- CDK5R1 protein inhibits the reaction [Cocaine results in increased phosphorylation of MAPK3 protein] (PMID 15665076)
- CDK5R1 protein inhibits the reaction [Cocaine results in increased phosphorylation of PPP1R1B protein] (PMID 15665076)
- CHRNB2 protein results in increased susceptibility to Cocaine (PMID 11282258)
- FOS protein mutant form inhibits the reaction [Cocaine results in increased expression of CLK1 mRNA] (PMID 18355967)
- CNR1 gene mutant form inhibits the reaction [Cocaine results in increased phosphorylation of PPP1R1B protein] (PMID 17596442)
- CNR1 mutant form inhibits the reaction [Cocaine results in increased expression of FOS protein] (PMID 17596442)
- CNR1 mutant form inhibits the reaction [Cocaine results in increased phosphorylation of and results in increased activity of MAPK1 protein] (PMID 17596442)
- CNR1 mutant form inhibits the reaction [Cocaine results in increased phosphorylation of and results in increased activity of MAPK3 protein] (PMID 17596442)
- CNR1 mutant form results in decreased susceptibility to Cocaine (PMID 17596442)
- [Cocaine co-treated with FOS protein mutant form] results in decreased expression of CORO7 mRNA (PMID 18355967)
- N,N'-dicyclopentyl-2-methylsulfanyl-5-nitro-pyrimidine-4,6-diamine inhibits the reaction [Cocaine results in increased expression of CREB1 protein] (PMID 16710312)
- RPS6KA3 gene mutant form inhibits the reaction [Cocaine results in increased phosphorylation of CREB1 protein] (PMID 16339038)
- SL 327 inhibits the reaction [Cocaine results in increased phosphorylation of CREB1 protein] (PMID 16339038)
- FOS protein mutant form inhibits the reaction [Cocaine results in increased expression of CTSB mRNA] (PMID 18355967)
- HDAC5 affects the reaction [Cocaine affects the expression of CUEDC1 mRNA] (PMID 17988634)
- CYBB results in increased susceptibility to Cocaine (PMID 18952886)
- Cimetidine inhibits the reaction [Cocaine results in increased expression of CYP1A1 protein] (PMID 11856816)
- Metyrapone inhibits the reaction [Cocaine results in increased expression of CYP1A1 protein] (PMID 11856816)
- Cimetidine inhibits the reaction [Cocaine results in increased expression of CYP2J2 protein] (PMID 11856816)
- Metyrapone inhibits the reaction [Cocaine results in increased expression of CYP2J2 protein] (PMID 11856816)
- DBH gene mutant form results in decreased susceptibility to Cocaine (PMID 18083142)
- DLG4 protein results in decreased susceptibility to Cocaine (PMID 14980210)
- FOS protein mutant form inhibits the reaction [Cocaine results in decreased expression of DLK2 mRNA] (PMID 18355967)
- Methionine inhibits the reaction [Cocaine results in decreased expression of DNMT3B mRNA] (PMID 22438930)
- Methionine inhibits the reaction [Cocaine results in decreased expression of DNMT3B protein] (PMID 22438930)
- Cocaine promotes the reaction [DRD1 protein results in increased expression of FOS protein] (PMID 15056714)
- Cocaine promotes the reaction [DRD1 protein results in increased expression of NEO1 protein] (PMID 15056714)
- Cocaine promotes the reaction [DRD1 protein results in increased expression of PDYN protein] (PMID 15056714)
- Cocaine promotes the reaction [DRD1 protein results in increased expression of SYT7 protein] (PMID 15056714)
- Cocaine promotes the reaction [DRD1 protein results in increased phosphorylation of and results in increased activity of MAPK1 protein] (PMID 15056714)
- Cocaine promotes the reaction [DRD1 protein results in increased phosphorylation of and results in increased activity of MAPK3 protein] (PMID 15056714)
- DRD1 gene mutant form results in decreased susceptibility to Cocaine (PMID 8001143)
- DRD1 mutant form inhibits the reaction [Cocaine results in increased phosphorylation of and results in increased activity of MAPK1 protein] (PMID 20456009)
- DRD1 mutant form inhibits the reaction [Cocaine results in increased phosphorylation of and results in increased activity of MAPK3 protein] (PMID 20456009)
- DRD1 results in increased susceptibility to Cocaine (PMID 20456009)
- DRD2 protein results in decreased susceptibility to Cocaine (PMID 11923462)
- DRD2 results in increased susceptibility to Cocaine (PMID 11790512)
- PDYN protein affects the reaction [Cocaine affects the expression of DRD2 protein] (PMID 17532787)
- [3,4,4a,10b-tetrahydro-4-propyl-2H,5H-(1)benzopyrano(4,3-b)-1,4-oxazin-9-ol binds to and results in increased activity of DRD3 protein] which results in decreased susceptibility to Cocaine (PMID 18566292)
- [3,4,4a,10b-tetrahydro-4-propyl-2H,5H-(1)benzopyrano(4,3-b)-1,4-oxazin-9-ol co-treated with Cocaine] affects the localization of DRD3 protein (PMID 18566292)
- Cocaine promotes the reaction [DRD3 protein results in decreased expression of FOS protein] (PMID 15056714)
- Cocaine promotes the reaction [DRD3 protein results in decreased expression of NEO1 protein] (PMID 15056714)
- Cocaine promotes the reaction [DRD3 protein results in decreased expression of PDYN protein] (PMID 15056714)
- Cocaine promotes the reaction [DRD3 protein results in decreased expression of SYT7 protein] (PMID 15056714)
- Cocaine promotes the reaction [DRD3 protein results in decreased phosphorylation of and results in decreased activity of MAPK1 protein] (PMID 15056714)
- Cocaine promotes the reaction [DRD3 protein results in decreased phosphorylation of and results in decreased activity of MAPK3 protein] (PMID 15056714)
- DRD3 affects the susceptibility to Cocaine (PMID 20456009)
- DRD3 protein affects the reaction [Cocaine results in increased expression of NTS mRNA] (PMID 11120399)
- DRD3 protein inhibits the reaction [Cocaine results in increased expression of FOS protein] (PMID 10943692)
